SynGO synapse annotation of CLCN3
GO-CAM causal activity model. Organism: Homo sapiens.
Rationale: A human HA-tagged ClC-3 was overexpressed in rat hippocampal neurons and its colocalization with synaptic vesicle marker protein synaptophysin was detected by immunofluorescence (Fig. 7E). Additionally, by means of biochemical fractionation and Western blotting, the authors of the study showed that ClC-3 is expressed on glutamatergic and GABAergic synaptic vesicles (isolated from rat brain) (Fig. 7 B-C). The data suggests indirectly that ClC3 localizes to synaptic vesicles. A FLAG-tagged human ClC-3 was expressed in COS-7 cells and chloride channel co-localization with lamp-1 positive puncta was assessed by immunofluorescence (Fig. 7 D). This data supports the endosomal localization of ClC-3 in these cells, however no direct evidence for the localization of human ClC-3 to presynaptic endosomes is shown. 6/2/2018 Pim - Based on the known transmembrane topology of the protein, the "integral component of ... membrane" term was chosen.. Experimental description: Human ClC-3 containing a FLAG epitope at E178 was cloned into pCIneo (Promega). Transfection and immunofluorescence of COS-7 cells was as described (Gunther et al., 1998). The Lamp-1 antibody was from Dr. Carlsson. Expression in neurons used the Semliki Forest Virus system (Owe-Larsson et al., 1999). ClC-3 containing an HA epitope after E178 was cloned into pSFV1 (Life Technologies). Cultures of rat hippocampal neurons (Neuhoff et al., 1999) were incubated after 7-14 days with activated recombinant virus. After 1.5 hr, the medium was exchanged and cells were cultured for 6-7 hr. Cells were fixed, blocked, and permeabilized, and incubated with antibodies Synaptic vesicles were purified as described (Huttner et al., J. Cell Biol. 96, 1374-1388 (1983);Takamori et al., J. Neurosci. 20, 4904-4911(2000)). Synaptic vesicles were immunoisolated using antibodies directed against synaptic vesicle proteins as described (Takamori et al., J. Neurosci. 20, 4904-4911(2000))
Gene products: CLCN3

Annotated activities:
1. activity of CLCN3 [cell fractionation, cell-based assay, confocal microscopy, immunodetection assay, over expression analysis, qualitative western immunoblotting: PMID 11182090]
   occurs in: synaptic vesicle membrane (part of hippocampal formation) [PMID 11182090]

2. activity of CLCN3 [cell fractionation, cell-based assay, confocal microscopy, immunodetection assay, over expression analysis, qualitative western immunoblotting: PMID 11182090]
   occurs in: synaptic vesicle membrane (part of GABA-ergic synapse (part of brain)) [PMID 11182090]

3. activity of CLCN3 [cell fractionation, cell-based assay, confocal microscopy, immunodetection assay, over expression analysis, qualitative western immunoblotting: PMID 11182090]
   occurs in: synaptic vesicle membrane (part of glutamatergic synapse (part of brain)) [PMID 11182090]